Organism: Homo sapiens

Ligands in cell-cell communication lists:
- RTN4R (Reticulon-4 receptor): listed by Baccin 2019 (via LIANA), HPMR (via LIANA), OmniPath ligrecextra; most lists have ligand and receptor the other way round; PMID 11201742
- CNTNAP1 (Contactin-associated protein 1): listed by Baccin 2019 (via LIANA), OmniPath ligrecextra; most lists have ligand and receptor the other way round; PMID 14592966
- KCNA1 (Potassium voltage-gated channel subfamily A member 1): listed by Cellinker (via LIANA), NicheNet v2
- LINGO1 (Leucine-rich repeat and immunoglobulin-like domain-containing nogo receptor-interacting protein 1): listed by Baccin 2019 (via LIANA), OmniPath ligrecextra; most lists have ligand and receptor the other way round
- KCNA2 (Potassium voltage-gated channel subfamily A member 2): listed by Cellinker (via LIANA)

Receptor: RTN4
Protein name: Reticulon-4